 lysine decarboxylase 2 (Lysine decarboxylase, constitutive, ldcC, UniProt P52095)

Organism: Escherichia coli K-12
EC: 4.1.1.18
Copies in the complex: 10

Function:
Involved in carboxy-lyase activity. LDC is constitutively but weakly expressed under various conditions.

Reactions catalysed:
L-Lysine + Hydrogen Ion => Cadaverine + Carbon dioxide